One subsystem of Ankrah2021 - Genome scale metabolic model of Drosophila gut microbe Acetobacter tropicalis (BioModels MODEL2002040004), a genome-scale metabolic model of Acetobacter tropicalis: 4 reactions and 3 genes.

1. Phosphopantothenate-cysteine ligase, EC 6.3.2.5
   D-4-Phosphopantothenate + CTP + L-Cysteine => N-((R)-4-Phosphopantothenoyl)-L-cysteine + CMP + H+ + Diphosphate  (cytoplasm)
   Genes: AtDm6_3048

2. Phosphopantothenoylcysteine decarboxylase, EC 4.1.1.36
   N-((R)-4-Phosphopantothenoyl)-L-cysteine + H+ => CO2 + Pantetheine 4-phosphate  (cytoplasm)
   Genes: AtDm6_3048

3. Pantetheine-phosphate adenylyltransferase, EC 2.7.7.3
   ATP + H+ + Pantetheine 4-phosphate => Dephospho-CoA + Diphosphate  (cytoplasm)
   Genes: AtDm6_2609

4. Dephospho-CoA kinase, EC 2.7.1.24
   ATP + Dephospho-CoA => ADP + CoA + H+  (cytoplasm)
   Genes: AtDm6_0329

Genes: AtDm6_3048, AtDm6_2609, AtDm6_0329

Subsystem: Coenzyme A biosynthesis